MNXR120895: 3alpha-hydroxycholanate dehydrogenase (NAD(+))

Reaction: NADH + H(+) + 3-oxochenodeoxycholate = chenodeoxycholate + NAD(+)
Mass and charge balanced.
Compounds:
- NADH (MNXM10; chebi:57945), C21H27N7O14P2, charge -2, SMILES NC(=O)C1=CN([C@@H]2O[C@H](COP(=O)([O-])OP(=O)([O-])OC[C@H]3O[C@@H](N4C=NC5=C4N=CN=C5N)[C@H](O)[C@@H]3O)[C@@H](O)[C@H]2O)C=CC1
- H(+) (MNXM1; mnx:PROTON), H, charge 1, SMILES [H+]
- 3-oxochenodeoxycholate (MNXM29374; chebi:87731), C24H37O4, charge -1, SMILES C[C@H](CCC(=O)[O-])[C@H]1CC[C@H]2[C@@H]3[C@H](O)C[C@@H]4CC(=O)CC[C@]4(C)[C@H]3CC[C@]12C
- chenodeoxycholate (MNXM727182; chebi:36234), C24H39O4, charge -1, SMILES C[C@H](CCC(=O)[O-])[C@H]1CC[C@H]2[C@@H]3[C@H](O)C[C@@H]4C[C@H](O)CC[C@]4(C)[C@H]3CC[C@]12C
- NAD(+) (MNXM8; chebi:57540), C21H26N7O14P2, charge -1, SMILES NC(=O)C1=CC=C[N+]([C@@H]2O[C@H](COP(=O)([O-])OP(=O)([O-])OC[C@H]3O[C@@H](N4C=NC5=C4N=CN=C5N)[C@H](O)[C@@H]3O)[C@@H](O)[C@H]2O)=C1
EC numbers: 1.1.1.52 (3alpha-hydroxycholanate dehydrogenase (NAD(+)))

The same reaction in each source database:
- MetaCyc RXN-17410: chenodeoxycholate + NAD+ <=> 7alpha-hydroxy-3-oxo-5beta-cholanate + NADH + H+
- Rhea 47532: chenodeoxycholate + NAD(+) = 3-oxochenodeoxycholate + NADH + H(+)
- ModelSEED rxn46201: NAD + Chenodiol = NADH + H+ + 7alpha-hydroxy-3-oxo-5beta-cholanate
